# GPR107
Organism: Homo sapiens
Identifier: Q5VW38
Protein name: Protein GPR107

Regulation collected from pathway and interaction resources:
- AR (Androgen receptor) regulates transcription of GPR107 [HTRIdb; PMID 20610535]
- FOXP3 (Forkhead box protein P3) regulates transcription of GPR107 [HTRIdb; PMID 20554955]
- STAT1 (Signal transducer and activator of transcription 1-alpha/beta) regulates transcription of GPR107 [ARACNe-GTEx, JASPAR, PAZAR, DoRothEA confidence B; PMID 17558387]

Intercellular roles and location: cell surface, extracellular, intracellular, plasma membrane, plasma membrane transmembrane, receptor, transmembrane